TAS2R38: pathway-derived functional interactions
Reactome functional interaction network. Organism: Homo sapiens.

- TAS2R38 is functionally linked, without direction, to [same complex, shared input] GNAI1, GNAI2, GNAI3, GNAT3, GNB1, GNG2.
- TAS2R38 is functionally linked, without direction, to [same complex] GNB3, GNG13.
- TAS2R38 is inhibited by (-) [inhibition] GPSM1, GPSM3.